Caption: Response timescales in the chemotactic pathway. (A) Schematic of a chemotactic trajectory: the bacterium swims straight during runs (lines with arrows), and randomly changes direction during tumbles (solid circles), resulting in a three-dimensional random walk. The mean run time under adapted conditions is ∼1 s (). (B) Schematic of the timescales involved in the initial (preadaptation) response to saturating attractant. The longest timescale corresponds to CheY-P dephosphorylation by CheZ (): it is much longer than receptor switching (), motor switching (), and unbinding of CheY-P from FliM (see main text), and slightly longer than CheY-P diffusion ().
Paper: Fundamental Constraints on the Abundances of Chemotaxis Proteins. Anne-Florence Bitbol, et al. Biophys J. 2015 Mar 10;108(5):1293-1305. PMC4375530, F2
Pathway figure: Response timescales in the chemotactic pathway
